MNXR99420: Fatty acid biosynthesis (n-C18:2)

Reaction: CO2 (MNXM13) + Octadecynoyl ACP n C182ACP (MNXM5248) + acyl carrier protein + H2O (WATER) = palmitoyl-[acyl-carrier protein] (MNXM728536) + carboxyacetyl-[acyl-carrier protein] (MNXM731937)
Not balanced or not checked.
Compounds:
- CO2 (MNXM13; chebi:16526), CO2, charge 0, SMILES O=C=O
- Octadecynoyl ACP n C182ACP (MNXM5248; biggM:ocdcyaACP)
- acyl carrier protein (named as in the source reaction)
- H2O (WATER; mnx:WATER), H2O, charge 0, SMILES [H]O[H]
- palmitoyl-[acyl-carrier protein] (MNXM728536; chebi:5697), C16H31OS*, charge 0, SMILES [*]SC(=O)CCCCCCCCCCCCCCC
- carboxyacetyl-[acyl-carrier protein] (MNXM731937; chebi:17330), C3H3O3S*, charge 0, SMILES [*]SC(=O)CC(=O)O

The same reaction in each source database:
- BiGG FASC182ACP (Fatty acid biosynthesis (n-C18:2)): Acyl carrier protein + CO2 CO2 + H2O H2O + Octadecynoyl ACP  n C182ACP  C29H51N2O8PRS = H+ + Malonyl-[acyl-carrier protein] + Palmitoyl-ACP (n-C16:0ACP)
